Pathway: coenzyme A biosynthesis
Organism: Haemophilus influenzae (strain PittEE)

Class: Cofactor biosynthesis

Sub-pathway: CoA from (R)-pantothenate
Step 4 of 5: Phosphopantetheine adenylyltransferase, gene coaD (CGSHiEE_08945), UniProt A5UE83, EC 2.7.7.3
  (R)-4'-phosphopantetheine + ATP + H(+) = 3'-dephospho-CoA + diphosphate [RHEA:19801]
  Cofactors: Mg(2+)
  Location: Cytoplasm
  Function: Reversibly transfers an adenylyl group from ATP to 4'-phosphopantetheine, yielding dephospho-CoA (dPCoA) and pyrophosphate.
  Evidence for the pathway: by sequence model
